Organism: Actinidia deliciosa (Kiwi)

Sub-pathway: L-glutamate 5-semialdehyde from L-glutamate
Step 1 of 2: Delta-1-pyrroline-5-carboxylate synthase, UniProt O04015, EC 2.7.2.11, 1.2.1.41
  L-glutamate + ATP = L-glutamyl 5-phosphate + ADP [RHEA:14877]
  L-glutamate 5-semialdehyde + phosphate + NADP(+) = L-glutamyl 5-phosphate + NADPH + H(+) [RHEA:19541]
  Regulation: Feedback regulated by proline.
  Function: P5CS plays a key role in proline biosynthesis, leading to osmoregulation in plants.
Step 2 of 2: Delta-1-pyrroline-5-carboxylate synthase, UniProt O04015, EC 2.7.2.11, 1.2.1.41
  L-glutamate + ATP = L-glutamyl 5-phosphate + ADP [RHEA:14877]
  L-glutamate 5-semialdehyde + phosphate + NADP(+) = L-glutamyl 5-phosphate + NADPH + H(+) [RHEA:19541]
  Regulation: Feedback regulated by proline.
  Function: P5CS plays a key role in proline biosynthesis, leading to osmoregulation in plants.

Pathway: L-proline biosynthesis (amino-acid biosynthesis) in Actinidia deliciosa (Kiwi).
